A KEGG ortholog group

[Diseases]
Primary microcephaly (H00269)
Childhood- or juvenile-onset osteoporosis with developmental delay (H03036)

[Functional classification]
KEGG Orthology (KO) > Brite Hierarchies > Protein families: genetic information processing > Membrane trafficking
KEGG Orthology (KO) > Brite Hierarchies > Protein families: signaling and cellular processes > Exosome
Membrane trafficking > Endoplasmic reticulum (ER) - Golgi transport > Retrieval pathways > Coat protein complex I (COP-I)
Exosome > Exosomal proteins > Exosomal proteins of colorectal cancer cells

Name of this ortholog: coatomer subunit beta'
KEGG ortholog K17302
Symbol: COPB2, SEC27

[Genes in model organisms]
Homo sapiens (human): COPB2
Mus musculus (house mouse): Copb2
Drosophila melanogaster (fruit fly): beta'COP
Caenorhabditis elegans (nematode): copb-2
Saccharomyces cerevisiae (budding yeast): SEC27
Arabidopsis thaliana (thale cress): AT1G52360, AT1G79990, AT3G15980
Rattus norvegicus (rat): Copb2
Danio rerio (zebrafish): copb2
Schizosaccharomyces pombe (fission yeast): sec27
Oryza sativa japonica (Japanese rice): 136354046, 4328693, 4328694, 4340097, 4350061

[Cross-references]
COG: COG2319

[References]
Gabriely G et al. Involvement of specific COPI subunits in protein sorting from the late endosome to the vacuole in yeast. Mol Cell Biol 27:526-40 (2007) doi:10.1128/MCB.00577-06
Stenbeck G et al. beta'-COP, a novel subunit of coatomer. EMBO J 12:2841-5 (1993) PMID:8334999
